RacR regulon
Escherichia coli K-12 MG1655, RegulonDB 14.5

RacR is an essential transcriptional repressor for toxin genes ydaS and ydaT, and is thus critical for cell survival; these genes are adjacent to and encode proteins divergent from RacR . RacR's essentiality is based on keeping these toxins transcriptionally silent . RacR comprises a helix-turn-helix (HTH) motif and, based on the genomic context, racR and ydaS cooccur, suggesting a functional interaction between RacR and YdaST . Deletion of the racR gene is lethal . When RacR is overexpressed, growth is inhibited in E. coli strains JM83 or DH5 but not in strains BL21(DE3) or MG1655 []. Letter to the Editor: [] and response: [] — discussing the roles of RacR and YdaS/T as regulatory elements in the context of the Rac prophage in contrast to their role in the context of the E.

Encoded by: racR
Also called: RacR; YdaR; RarC; DicA
Active forms: Rac prophage; DNA-binding transcriptional repressor RacR
Regulator type: transcription factor
Targets: 6 genes (0 activated, 6 repressed, 0 both)
Site symmetry: inverted-repeat
Sequences: binding site in capitals, flanks in lower case

Regulated transcription units and genes:
- ydaSTUVW-rzpR: ydaS, Rac prophage; putative DNA-binding transcriptional regulator YdaS; ydaT, Rac prophage; DNA binding transcriptional activator YdaT; ydaU, Rac prophage; DUF1376 domain-containing protein YdaU; ydaV, Rac prophage; putative ATP-binding protein YdaV; ydaW, Rac prophage; putative uncharacterized protein YdaW; rzpR, Rac prophage; putative endopeptidase RzpR
    repressor, site gacaattgcgTTAGGCGTCGCCTAAtatttctgtg at -37.0 from the first gene; strong evidence (inferred by a human based on computational evidence; binding of purified proteins; gene expression analysis). PMID 29205228, 29205229
    repressor, site ccttactgcaTTAGGCACAGCCTATtgacaattgc at -63.0 from the first gene; strong evidence (inferred by a human based on computational evidence; binding of purified proteins; gene expression analysis). PMID 29205228, 29205229
    repressor, site gcgcattacaTTAGGCAATCCctacccttac at -90.0 from the first gene; strong evidence (inferred by a human based on computational evidence; binding of purified proteins; gene expression analysis). PMID 29205228, 29205229
    repressor, site ctatcgctcgGCCTAAgtctttacca at -144.5 from the first gene; strong evidence (inferred by a human based on computational evidence; binding of purified proteins; gene expression analysis). PMID 29205228, 29205229
